MNXR106134: Resistance-Nodulation-Cell Division (RND)

Reaction: hydrogencarbonate (MNXM1094693) [side 1] + 2,4-dinitrophenyl-S-glutathione (MNXM1101886) [side 1] + 20-hydroxy-(5Z,8Z,11Z,14Z)-eicosatetraenoate (MNXM732711) [side 2] = hydrogencarbonate (MNXM1094693) [side 2] + 2,4-dinitrophenyl-S-glutathione (MNXM1101886) [side 2] + 20-hydroxy-(5Z,8Z,11Z,14Z)-eicosatetraenoate (MNXM732711) [side 1]
Mass and charge balanced. Transport between compartments.
Compounds:
- hydrogencarbonate (MNXM1094693; chebi:17544), CHO3, charge -1, SMILES [H]OC(=O)[O-]
- 2,4-dinitrophenyl-S-glutathione (MNXM1101886; chebi:133977), C16H18N5O10S, charge -1, SMILES [NH3+][C@@H](CCC(=O)N[C@@H](CSC1=C([N+](=O)[O-])C=C([N+](=O)[O-])C=C1)C(=O)NCC(=O)[O-])C(=O)[O-]
- 20-hydroxy-(5Z,8Z,11Z,14Z)-eicosatetraenoate (MNXM732711; chebi:76624), C20H31O3, charge -1, SMILES O=C([O-])CCC/C=C\C/C=C\C/C=C\C/C=C\CCCCCO
EC numbers: 2.A.60.1.5

The same reaction in each source database:
- BiGG r2237 (Resistance-Nodulation-Cell Division (RND)): Bicarbonate [extracellular] + S-glutathionyl-2-4-dinitrobenzene [extracellular] + W-hydroxyl arachidonic acid [cytosol] = Bicarbonate [cytosol] + S-glutathionyl-2-4-dinitrobenzene [cytosol] + W-hydroxyl arachidonic acid [extracellular]
- VMH r2237: Bicarbonate [cytosol] + 1-(S-Glutathionyl)-2,4-Dinitrobenzene [cytosol] + w-hydroxyl arachidonic acid [extracellular] => Bicarbonate [extracellular] + 1-(S-Glutathionyl)-2,4-Dinitrobenzene [extracellular] + w-hydroxyl arachidonic acid [cytosol]
